# SRC (SRC proto-oncogene, non-receptor tyrosine kinase)

Organism: Gallus gallus
Source: PhosphoSitePlus regulatory sites

Modified sites with a known effect (6):
- S12 phosphorylation: KSKPKDPsQRRRSLE | function: molecular association, regulation; phosphorylation | process: cell growth, altered | protein binding: PKCD (disrupted) | note: Mutation of S16 increases phosphorylation at S12 | PMID 2474754; 9148947
- S17 phosphorylation: DPSQRRRsLEPPDST | function: phosphorylation | process: cell growth, altered | PMID 2474754; 2582236
- S48 phosphorylation: PDTHRTPsRSFGTVA | function: phosphorylation | process: cell growth, altered | note: Mutation of S16 increases phosphorylation at S12 | PMID 2474754
- Y416 phosphorylation: RLIEDNEyTARQGAK | domain PK_Tyr_Ser-Thr | function: intracellular localization; phosphorylation; enzymatic activity, induced | process: neural plasticity; cell motility, altered; cytoskeletal reorganization; cell adhesion, altered; cell growth, altered | PMID 11909938; 14593208; 16024778; 2474754; 2582236; 27881656; 3103925; 3103926; 33180820; 34616310; 38285689
- Y519 phosphorylation: LQAFLEDyFTSTEPQ | process: cell growth, altered | PMID 3103926
- Y527 phosphorylation: FTSTEPQyQPGENL_ | function: molecular association, regulation; enzymatic activity, inhibited; phosphorylation | process: neural plasticity; cell motility, altered; cytoskeletal reorganization; cell adhesion, altered; cell growth, altered | protein binding: CSK (induced); KIF1C (disrupted); CSK (disrupted) | PMID 11689444; 11909938; 1379736; 16024778; 17855352; 18614016; 2474754; 3103925; 3103926; 34616310; 35654143; 38285689; 7680096; 7687537

Protein type: EC 2.7.10.2; KINASE; Kinase, protein; Oncoprotein; Protein kinase, TK; Protein kinase, tyrosine (non-receptor)
UniProt: P00523
